ROR1 (receptor tyrosine kinase-like orphan receptor 1)
Signalling relations curated in SPIKE. Organism: Homo sapiens.

- Member of: RTKs (family)
- Upstream: MYC inhibits (-) ROR1 by transcription regulation. MYC putative target genes [Zeller 2006, PMID 17093053]